# ATP11B
Organism: Homo sapiens
Protein name: Phospholipid-transporting ATPase IF

Ligands in cell-cell communication lists:
- Sodium: listed by MetaLinksDB; metabolite activation; score 616